Set: DELESSERT_C24WP-UP_1C4NWP-DN
Species: Arabidopsis thaliana
Database: PlantGSEA
Description: Induced in C24WP and repressed in 1C4NWP (TableS2 PubmedID:16115070)

atAF2, a member of the plant-specific NAC-domain transcription factor family, is highly induced in leaves at a wound site and is responsive to the wound-related phytohormones methyl jasmonate and salicylic acid, but not to abscisic acid. Overexpression of atAF2 leads to an increased biomass and yellowing of the leaves, but there is no obvious phenotype in two independent atAF2 T-DNA insertion lines. at the transcriptome level, atAF2 overexpression resulted in repression of a number of pathogenesis-related proteins. Conversely, four of these pathogenesis-related transcripts were increased in both atAF2 knock-out lines. atAF2 overexpressing plants showed a higher susceptibility to the soil-borne fungal pathogen Fusarium oxysporum. Our results indicate that atAF2 functions as a repressor of pathogenesis-related proteins in Arabidopsis
Authors: Liming Lai and Xijin Ge
Collection: Literature

Genes (19):
GSTU7, AZI1, EARLI1, AT3G16530, FLOT1, DUR3, RLK, CYP81D11, AT5G48540, GSTF6, PAL1, CAD1, WRKY33, AT5G61820, AT4G13180, BCB, AT1G19020, YKT61, WRKY70
